Glyoxal
Mus musculus, Comparative Toxicogenomics Database, MeSH D006037

Glyoxal results in increased expression of mRNA:
- Hmox1, Txnrd1 (PMID 23445166)

Glyoxal results in increased degradation of protein:
- Abca1 (PMID 15983222)

Interactions in context:
- Glyoxal inhibits the reaction [ABCA1 protein binds to APOA1 protein] (PMID 15983222)
- Glyoxal promotes the reaction [MAPT protein binds to MAPT protein] (PMID 17082178)

Effects on cell and tissue processes:
- [methylone results in increased glyoxal biosynthetic process] which results in increased secretion of Glyoxal, in Hepatocytes, Cells, Cultured, Extracellular Space (PMID 31494693)
- [N-Methyl-3,4-methylenedioxyamphetamine affects glyoxal metabolic process] which results in increased secretion of Glyoxal, in Hepatocytes, Cells, Cultured (PMID 30255327)
